Pathway: L-methionine biosynthesis via salvage pathway
Organism: Aspergillus oryzae (strain ATCC 42149 / RIB 40) (Yellow koji mold)

Class: Amino-acid biosynthesis

Sub-pathway: L-methionine from S-methyl-5-thio-alpha-D-ribose 1-phosphate
Step 1 of 6: Methylthioribose-1-phosphate isomerase, gene mri1, UniProt Q2UIM3, EC 5.3.1.23
  5-(methylsulfanyl)-alpha-D-ribose 1-phosphate = 5-(methylsulfanyl)-D-ribulose 1-phosphate [RHEA:19989]
  Location: Cytoplasm. Nucleus
  Evidence for the pathway: by sequence model
Step 2 of 6: Methylthioribulose-1-phosphate dehydratase, gene mde1, UniProt Q2UUH5, EC 4.2.1.109
  5-(methylsulfanyl)-D-ribulose 1-phosphate = 5-methylsulfanyl-2,3-dioxopentyl phosphate + H2O [RHEA:15549]
  Cofactors: Zn(2+)
  Location: Cytoplasm
  Evidence for the pathway: by sequence model
